Automatic matches of the figure's words to Homo sapiens gene names (unchecked): JAK2, IL34, STAT4, STAT5A, STAT5B, JAK1, STAT6, STAT3, JAK3, IL3, STAT2, TYK2, STAT1, P2RX7

Caption: Model for mechanosensitive P2X7/IL-3 signaling in neurons. Mechanical strain of the neurons leads to ATP release through pannexin hemichannels; this released ATP autostimulates P2X7Rs, leading to an influx of Ca2+. P2X7R activation leads to the release of multiple cytokines, including IL-3, dependent upon this Ca2+ influx. The released IL-3 autostimulates IL-3Rα/IL-3Rβ receptors on the neurons, providing neuroprotection via JAK2 signaling pathways. Together, this provides a signaling pathway to protect neurons from moderate mechanical strain and stretch.
Paper: Neuronal Release of Cytokine IL-3 Triggered by Mechanosensitive Autostimulation of the P2X7 Receptor Is Neuroprotective. Jason C. Lim, et al. Front Cell Neurosci. 2016;10:270. PMC5120082, F5
Pathway figure: Model for mechanosensitive P2X7/IL-3 signaling in neurons
